Reaction: selenite (MNXM1157) = hydrogenselenide (MNXM1368697)
Not balanced or not checked.
Compounds:
- selenite (MNXM1157; chebi:18212), O3Se, charge -2, SMILES O=[Se]([O-])[O-]
- hydrogenselenide (MNXM1368697; chebi:29317), HSe, charge -1, SMILES [H][Se-]

The same reaction in each source database:
- ModelSEED: Selenium = Selenite

Names: R03602

Source identifiers: ModelSEED rxn02572
MetaNetX MNXR195724
